Pathway figure: PRR-Mediated Signaling Pathways in the Regulation of Oxidative Stress and Inflammatory Diseases
Paper: Roles of PRR-Mediated Signaling Pathways in the Regulation of Oxidative Stress and Inflammatory Diseases. Pengwei Li, et al. Int J Mol Sci. 2021 Jul;22(14):7688. PMC8306625, F3
Text mining of the figure suggests these Homo sapiens genes: NLRP3, MAVS, NLRP2, TXNIP, MROS
Text mining of the figure suggests these Mus musculus genes: Nlrp3, Mavs, 106821731, Nlrp2, Prol1, Txnip

Caption: ROS generation mediated by NLRPs and their roles in regulating NLRP inflammasome activation. NLRP2, NLRP3, NLRP6, and NLRP12 inflammasome are involved in ROS generation. Among them, the NLRP2, NLRP6, and NLRP12 inflammasomes are negative regulators for ROS generation, and the NLRP2 inflammasome mediates ROS generation through activating Nrf2 signaling. NLRP3 acts both upstream and downstream of ROS in an inflammasome-dependent as well as an inflammasome-independent pathway. On the one hand, ROS activation of NLRP3 inflammasomes have been demonstrated to associate with mROS and DAMP/PAMP induced ROS. On the other hand, inflammasome-independent NLRP3 regulates mROS in cardiac fibroblast under TGF-β1 stimulation and plays important role in mROS production by binding to MAVS in renal tubular cells.
